Organism: Homo sapiens

Regulation collected from pathway and interaction resources:
1. Binding partners, no direction known: TP53 [KEGG]

Intercellular roles and location: ecm, ligand, ligand regulator, secreted

Target: KCP
Identifier: Q6ZWJ8
Protein name: Kielin/chordin-like protein